Relations of Homo sapiens TST in Recon X, through Pathway Commons
These relations were computed from reaction records, so a cited paper may support only one of the underlying steps.

TST catalyses a step that follows the step catalysed by BCKDHA [PMID 1953758, 9070219, 9665099, 11013238]; BCKDHB [PMID 1953758, 9070219, 9665099, 11013238]; DLD [PMID 1953758, 9070219, 9665099, 11013238]; SLC25A10 [PMID 1953758, 4441366, 9070219, 14598172].
TST catalyses a step that precedes the step catalysed by BCKDHA [PMID 1953758, 9070219, 9665099, 11013238]; BCKDHB [PMID 1953758, 9070219, 9665099, 11013238]; DLD [PMID 1953758, 9070219, 9665099, 11013238]; ENTPD1 [PMID 1953758, 9070219, 12763039, 16475804, 17459792]; ENTPD3 [PMID 1953758, 9070219, 12763039, 16475804, 17459792]; ENTPD8 [PMID 1953758, 9070219, 12763039, 16475804, 17459792]; SLC25A10 [PMID 1953758, 4441366, 9070219, 14598172].
TST controls consumption of hydrogen cyanide [PMID 1953758, 3526995, 9070219, 18872649, 19625201, 21285466 and 1 more]; hydrogensulfite [PMID 1953758, 9070219]; thiocyanate [PMID 1953758, 9070219]; thiosulfate(2-) [PMID 1953758, 9070219].
TST controls production of hydrogen cyanide [PMID 1953758, 9070219]; hydrogensulfite [PMID 1953758, 9070219]; thiocyanate [PMID 1953758, 3526995, 9070219, 18872649, 19625201, 21285466 and 1 more]; thiosulfate(2-) [PMID 1953758, 9070219].